# Hydroxymethylglutaryl-CoA synthase (ERG13, UniProt P54839)

Organism: Saccharomyces cerevisiae S288C
EC: 2.3.3.10

## Function
This enzyme condenses acetyl-CoA with acetoacetyl-CoA to form HMG-CoA, which is the substrate for HMG-CoA reductase.

## Reactions catalysed
Acetyl-CoA + Acetoacetyl-CoA + Water => 3-Hydroxy-3-methylglutaryl-CoA + Coenzyme A
Acetoacetyl-CoA => 3-Hydroxy-3-methylglutaryl-CoA